SynGO synapse annotation of Cntn1
Organism: Mus musculus
Type: Gene Ontology causal activity model
Rationale: Fig 3, 5: The parallel fibers and presynaptic varicosities in the molecular layer of cerebellum were stained in EM of 10-day old mouse. Fig 6: In the internal granular cell layer of the cerebellum, the mossy fiber terminals are stained Note that other neuron types exhibit postsynaptic labeling (annotation 946), but that at no synapse both pre- and post-synaptic labeling was detected. 12/10/2017 Pim - Based on the known lipid anchor of the protein, the "anchored component of ... membrane" term was chosen.. Experimental description: Mice 1, 5, and 10 d of age were killed by decapitation or intracardiac perfusion.
Gene products: Cntn1

Annotated activities:
1. activity of Cntn1 [electron microscopy, immunodetection assay: PMID 1729438]
   occurs in: presynaptic membrane (part of cerebellum) [PMID 1729438]